RHEA:78479: a 5'-end (N(2),N(7)-dimethyl 5'-triphosphoguanosine)-ribonucleoside in snRNA + S-adenosyl-L-methionine = a 5'-end (N(2),N(2),N(7)-trimethyl 5'-triphosphoguanosine)-ribonucleoside in snRNA + S-adenosyl-L-homocysteine + H(+)

Left side:
- a 5'-end (N(2),N(7)-dimethyl 5'-triphosphoguanosine)-ribonucleoside in snRNA: GENERIC:19087; reactive part a 5'-(N(2),N(7)-dimethyl 5'-triphosphoguanosine)-ribonucleoside residue (CHEBI:172880)
- S-adenosyl-L-methionine [S-adenosyl-L-methionine zwitterion]: CHEBI:59789; formula C15H23N6O5S, charge 1; SMILES C[S+](CC[C@H]([NH3+])C(=O)[O-])C[C@H]1O[C@@H](n2cnc3c(N)ncnc32)[C@H](O)[C@@H]1O
Right side:
- a 5'-end (N(2),N(2),N(7)-trimethyl 5'-triphosphoguanosine)-ribonucleoside in snRNA: GENERIC:19089; reactive part a 5'-end (N(2),N(2),N(7)-trimethyl 5'-triphosphoguanosine)-(ribonucleoside) residue (CHEBI:167623)
- S-adenosyl-L-homocysteine [S-adenosyl-L-homocysteine zwitterion]: CHEBI:57856; formula C14H20N6O5S, charge 0; SMILES Nc1ncnc2c1ncn2[C@@H]1O[C@H](CSCC[C@H]([NH3+])C(=O)[O-])[C@@H](O)[C@H]1O
- H(+) [hydron]: CHEBI:15378; formula H, charge 1; SMILES [H+]
Reaction SMILES (left to right): *O[C@H]1[C@@H](O)[C@H](*)O[C@@H]1COP(=O)([O-])OP(=O)([O-])OP(=O)([O-])OC[C@H]1O[C@@H](N2C=[N+](C)C3=C2N=C(NC)NC3=O)[C@H](O)[C@@H]1O.C[S+](CC[C@H]([NH3+])C(=O)[O-])C[C@H]1O[C@@H](N2C=NC3=C2N=CN=C3N)[C@H](O)[C@@H]1O>>*O[C@H]1[C@@H](O)[C@H](*)O[C@@H]1COP(=O)([O-])OP(=O)([O-])OP(=O)([O-])OC[C@H]1O[C@@H](N2C=[N+](C)C3=C2N=C(N(C)C)NC3=O)[C@H](O)[C@@H]1O.NC1=NC=NC2=C1N=CN2[C@@H]1O[C@H](CSCC[C@H]([NH3+])C(=O)[O-])[C@@H](O)[C@H]1O.[H+]
Status: approved, chemically balanced.
Gene Ontology function: GO:0071164 RNA cap trimethylguanosine synthase activity

Enzymes curated in Swiss-Prot (5 proteins, 5 organisms):
- Homo sapiens (Human): TGS1, Trimethylguanosine synthase (Q96RS0; physiological direction left-to-right; experimental; PMID:18775984)
- Saccharomyces cerevisiae (strain ATCC 204508 / S288c) (Baker's yeast): TGS1, Trimethylguanosine synthase (Q12052; physiological direction left-to-right; experimental; PMID:18775984)
- Schizosaccharomyces pombe (strain 972 / ATCC 24843) (Fission yeast): tgs1, Trimethylguanosine synthase (Q09814; physiological direction left-to-right; experimental; PMID:15590684)
- Mus musculus (Mouse): Tgs1, Trimethylguanosine synthase (Q923W1; physiological direction left-to-right; by similarity)
- Rattus norvegicus (Rat): Tgs1, Trimethylguanosine synthase (P85107; physiological direction left-to-right; by similarity)

Literature: PMID:15590684, PMID:18775984
